Lanosterol biosynthesis in Gibberella zeae (strain ATCC MYA-4620 / CBS 123657 / FGSC 9075 / NRRL 31084 / PH-1) (Wheat head blight fungus) (Fusarium graminearum)

Class: Terpene metabolism

Sub-pathway: lanosterol from farnesyl diphosphate
Step 1 of 3: Squalene synthase ERG9, gene ERG9, UniProt V6RPN0, EC 2.5.1.21
  2 (2E,6E)-farnesyl diphosphate + NADPH + H(+) => squalene + 2 diphosphate + NADP(+) [RHEA:32295]
  2 (2E,6E)-farnesyl diphosphate + NADH + H(+) => squalene + 2 diphosphate + NAD(+) [RHEA:32299]
  Cofactors: Mg(2+)
  Location: Endoplasmic reticulum membrane; Single-pass membrane protein. Microsome
  Function: Squalene synthase; part of the third module of ergosterol biosynthesis pathway that includes the late steps of the pathway (By similarity). ERG9 produces squalene from 2 farnesyl pyrophosphate moieties (By similarity). The third module or late pathway involves the ergosterol synthesis itself through consecutive reactions that mainly occur in the endoplasmic reticulum (ER) membrane. Firstly, the squalene synthase ERG9 catalyzes the condensation of 2 farnesyl pyrophosphate moieties to form squalene, which is the precursor of all steroids. Squalene synthase is crucial for balancing the incorporation of farnesyl diphosphate (FPP) into sterol and nonsterol isoprene synthesis. Secondly, squalene is converted into lanosterol by the consecutive action of the squalene epoxidase ERG1 and the lanosterol synthase ERG7. Then, the delta(24)-sterol C-methyltransferase ERG6 methylates lanosterol at C-24 to produce eburicol. Eburicol is the substrate of the sterol 14-alpha demethylase encoded by CYP51A, CYP51B and CYP51C, to yield 4,4,24-trimethyl ergosta-8,14,24(28)-trienol. CYP51B encodes the enzyme primarily responsible for sterol 14-alpha-demethylation, and plays an essential role in ascospore formation. CYP51A encodes an additional sterol 14-alpha-demethylase, induced on ergosterol depletion and responsible for the intrinsic variation in azole sensitivity. The third CYP51 isoform, CYP51C, does not encode a sterol 14-alpha-demethylase, but is required for full virulence on host wheat ears. The C-14 reductase ERG24 then reduces the C14=C15 double bond which leads to 4,4-dimethylfecosterol. A sequence of further demethylations at C-4, involving the C-4 demethylation complex containing the C-4 methylsterol oxidases ERG25, the sterol-4-alpha-carboxylate 3-dehydrogenase ERG26 and the 3-keto-steroid reductase ERG27, leads to the production of fecosterol via 4-methylfecosterol. ERG28 has a role as a scaffold to help anchor ERG25, ERG26 and ERG27 to the endoplasmic reticulum. The C-8 sterol isomerase ERG2 then catalyzes the reaction which results in unsaturation at C-7 in the B ring of sterols and thus converts fecosterol to episterol. The sterol-C5-desaturases ERG3A and ERG3BB then catalyze the introduction of a C-5 double bond in the B ring to produce 5-dehydroepisterol. The C-22 sterol desaturases ERG5A and ERG5B further convert 5-dehydroepisterol into ergosta-5,7,22,24(28)-tetraen-3beta-ol by forming the C-22(23) double bond in the sterol side chain. Finally, ergosta-5,7,22,24(28)-tetraen-3beta-ol is substrate of the C-24(28) sterol reductase ERG4 to produce ergosterol (Probable).
  Evidence for the pathway: curator inference (PMID:23442154)
Step 2 of 3: Squalene epoxidase ERG1, gene ERG1, UniProt I1RQ76, EC 1.14.14.17
  squalene + reduced [NADPH--hemoprotein reductase] + O2 => (S)-2,3-epoxysqualene + oxidized [NADPH--hemoprotein reductase] + H2O + H(+) [RHEA:25282]
  Cofactors: FAD
  Location: Microsome membrane; Multi-pass membrane protein. Endoplasmic reticulum membrane; Multi-pass membrane protein. Lipid droplet
  Evidence for the pathway: curator inference (PMID:23442154)
Step 3 of 3: Lanosterol synthase ERG7, gene ERG7, UniProt A0A0E0SP71, EC 5.4.99.7
  (S)-2,3-epoxysqualene => lanosterol [RHEA:14621]
  Location: Lipid droplet. Endoplasmic reticulum membrane; Peripheral membrane protein
  Function: Lanosterol synthase; part of the third module of ergosterol biosynthesis pathway that includes the late steps of the pathway (By similarity). ERG7 catalyzes the cyclization of (S)-2,3 oxidosqualene to lanosterol, a reaction that forms the sterol core (By similarity). The third module or late pathway involves the ergosterol synthesis itself through consecutive reactions that mainly occur in the endoplasmic reticulum (ER) membrane. Firstly, the squalene synthase ERG9 catalyzes the condensation of 2 farnesyl pyrophosphate moieties to form squalene, which is the precursor of all steroids. Squalene synthase is crucial for balancing the incorporation of farnesyl diphosphate (FPP) into sterol and nonsterol isoprene synthesis. Secondly, squalene is converted into lanosterol by the consecutive action of the squalene epoxidase ERG1 and the lanosterol synthase ERG7. Then, the delta(24)-sterol C-methyltransferase ERG6 methylates lanosterol at C-24 to produce eburicol. Eburicol is the substrate of the sterol 14-alpha demethylase encoded by CYP51A, CYP51B and CYP51C, to yield 4,4,24-trimethyl ergosta-8,14,24(28)-trienol. CYP51B encodes the enzyme primarily responsible for sterol 14-alpha-demethylation, and plays an essential role in ascospore formation. CYP51A encodes an additional sterol 14-alpha-demethylase, induced on ergosterol depletion and responsible for the intrinsic variation in azole sensitivity. The third CYP51 isoform, CYP51C, does not encode a sterol 14-alpha-demethylase, but is required for full virulence on host wheat ears. The C-14 reductase ERG24 then reduces the C14=C15 double bond which leads to 4,4-dimethylfecosterol. A sequence of further demethylations at C-4, involving the C-4 demethylation complex containing the C-4 methylsterol oxidases ERG25, the sterol-4-alpha-carboxylate 3-dehydrogenase ERG26 and the 3-keto-steroid reductase ERG27, leads to the production of fecosterol via 4-methylfecosterol. ERG28 has a role as a scaffold to help anchor ERG25, ERG26 and ERG27 to the endoplasmic reticulum. The C-8 sterol isomerase ERG2 then catalyzes the reaction which results in unsaturation at C-7 in the B ring of sterols and thus converts fecosterol to episterol. The sterol-C5-desaturases ERG3A and ERG3BB then catalyze the introduction of a C-5 double bond in the B ring to produce 5-dehydroepisterol. The C-22 sterol desaturases ERG5A and ERG5B further convert 5-dehydroepisterol into ergosta-5,7,22,24(28)-tetraen-3beta-ol by forming the C-22(23) double bond in the sterol side chain. Finally, ergosta-5,7,22,24(28)-tetraen-3beta-ol is substrate of the C-24(28) sterol reductase ERG4 to produce ergosterol (Probable).
  Evidence for the pathway: curator inference (PMID:23442154)
